Sugar or Fat? Renal Tubular Metabolism Reviewed in Health and Disease
Sugar or Fat? Renal Tubular Metabolism Reviewed in Health and Disease. Leslie S. Gewin. Nutrients. 2021 May;13(5):1580. PMC8151053, F2

Glucose metabolism and production in the kidney tubules. Glucose is metabolized to glucose-6-phosphate which can enter the pentose phosphate pathway or be metabolized to pyruvate (glycolysis). The key enzymes necessary for glycolysis are listed in red, and these enzymes are predominately expressed in distal tubules of the kidney. Pyruvate can either be converted into lactate (anaerobic glycolysis) or enter the mitochondria where it is converted into acetyl-CoA by pyruvate dehydrogenase (PDH) and oxidized by the tricarboxylic acid (TCA) cycle. Enzymes associated with gluconeogenesis are shown in blue and their expression in the kidney is restricted to proximal tubules. Phosphoenolpyruvate carboxykinase (PEPCK), pyruvate dehydrogenase kinase (PDK). Created with BioRender.com.
